Possible Homo sapiens genes, matched automatically to the figure's text: STAT1, TRIM25, MAVS, TBK1, IRF3, IRF7, STAT2, JAK1, TYK2, SOCS3, SMO, GLI1, FADS2, SGMS1, MTOR

Caption: Schematic diagram of the mechanism of action of SFTSV antiviral drugs. (A) Viral replication involves stages including attachment, endocytosis, replication, assembly, and release. Neutralizing antibodies and HKU-P1 block viral adsorption; calcium channel blockers inhibit invasion and replication by regulating Ca2+ influx; compounds such as caffeic acid and anifentanyl interfere with endocytosis and membrane fusion; ribavirin and favipiravir inhibit RdRp activity; baloxavir marboxil and luteolin C block cap-snatching; and lurasidone binds NP to disrupt RNP function. (B) QQGX targets the CDK2-CCNA2 complex via luteolin, inducing S-phase arrest and inhibiting viral replication. (C) RIG-I/MDA-5 recognizes vRNA, activates NF-κB and IRF3/7 pathways via MAVS, inducing IFN-α/β production. IFN activates the JAK-STAT pathway through IFNAR, expressing ISGs to establish an antiviral state. SFTSV NSs forms inclusion bodies that inhibit these pathways, evading immunity. Tilorone activates RIG-I to enhance IFN-I production; PS-341 inhibits proteasome activity to prevent NSs degradation of RIG-I; kaempferol prolongs JAK-STAT signaling to boost ISG expression. (D) Cytokine storms arise from the excessive release of inflammatory factors by overactivated immune cells. CsA inhibits eCypA to block the MAPK pathway; Ruxolitinib suppresses the JAK pathway; Tocilizumab blocks the IL-6–JAK-STAT3 pathway, thereby alleviating the storm. (E) Targeting lipid metabolism: HhAntag inhibits viral protein synthesis via the GLI1-S1PR axis and Fingolimod directly acts on S1PR; WYFA15 inhibits SMS1; Lovastatin and Fenofibrate selectively suppress cholesterol and triglyceride synthesis, respectively; TLCA activates the TGR5-PI3K/AKT-SREBP2 axis, upregulates FADS2 to inhibit lipid ROS and ferroptosis. (F) Targeting autophagy/apoptosis: Metformin inhibits autophagy via mTOR; NbP45 blocks PD-1 to restore T cell function; Arginine enhances platelet and T cell function via NOS. The figure was created with BioRender.com
Paper: Research progress on antiviral drugs and vaccines for severe fever with thrombocytopenia syndrome. Chendan Chen, et al. Front Immunol. 2026 Jan 27;17(NA). PMC12886504, F1
Pathway figure: Mechanism of action of SFTSV antiviral drugs
